CCM2 (cerebral cavernous malformation 2)
Signalling relations curated in SPIKE. Organism: Homo sapiens.

Upstream: MYC inhibits (-) CCM2 by transcription regulation. MYC putative target genes [Zeller 2006, PMID 17093053]
Interacts with: KRIT1 (IP) [PMID 17657516]; PDCD10 (IP) [PMID 17657516]; STK25 (IP) [PMID 17657516]